A human disease entry

## Genes
- (HALD1) CYP11B1 (cytochrome P450 family 11 subfamily B member 1)
- (HALD3) KCNJ5 (potassium inwardly rectifying channel subfamily J member 5)
- (HALD4) CACNA1H (calcium voltage-gated channel subunit alpha1 H)
- (PASNA) CACNA1D (calcium voltage-gated channel subunit alpha1 D)
- ATP1A1 (ATPase Na+/K+ transporting subunit alpha 1)
- ATP2B3 (ATPase plasma membrane Ca2+ transporting 3)

## Pathways
- Calcium signaling pathway (hsa04020)

## Networks
- Renin-angiotensin-aldosterone signaling (nt06316)
- Calcium signaling (nt06528)

## Drugs
- Spironolactone

The disease described above: Primary aldosteronism
KEGG disease H01603
Category: Endocrine and metabolic disease

Primary aldosteronism is a clinical syndrome characterized by excess secretion of aldosterone from the adrenal gland. It is manifested by hypertension and hyporeninemia. In the past, hypokalemia was thought to be a mandatory finding in primary aldosteronism. However, later studies confirmed that most patients with primary aldosteronism are normokalemic. The prevalence of primary aldosteronism among nonselected hypertensive persons is between 5% and 13%, and it is now recognized to be the most common form of secondary hypertension. There are the seven subtypes of primary aldosteronism. Aldosterone-producing adenoma (APA) and bilateral idiopathic hyperaldosteronism (IHA) are the most common subtypes of primary aldosteronism. Unilateral adrenal hyperplasia, aldosterone-producing adrenocortical carcinoma, ectopic aldosterone-producing adenoma, and familial hyperaldosteronism (type I and typeII) are unusual subtypes. Somatic mutations in KCNJ5, ATP1A1, ATP2B3, and CACNA1D have been described in APAs. Usually, adenomas are managed surgically and bilateral hyperplasia, medically.

## Subgroups
- Familial hyperaldosteronism type I
- Familial hyperaldosteronism type II
- Familial hyperaldosteronism type III
- Familial hyperaldosteronism type VI
- Primary aldosteronism with seizures and neurologic abnormalities (PASNA)

## Classification
- Human diseases in ICD-11 classification > 05 Endocrine, nutritional or metabolic diseases > Endocrine diseases > Disorders of the adrenal glands or adrenal hormone system > 5A72  Hyperaldosteronism
- Pathway-based classification of diseases > Signal transduction > nt06528  Calcium signaling
- Pathway-based classification of diseases > Endocrine system > nt06316  Renin-angiotensin-aldosterone signaling

## Cross-references
- ICD-11: 5A72.0
- MeSH: D006929
- OMIM: 613677 617027 615474

## References
- Mattsson C and Young WF Jr. Primary aldosteronism: diagnostic and treatment strategies. Nat Clin Pract Nephrol 2:198-208; quiz, 1 p following 230 (2006) doi:10.1038/ncpneph0151
- Korah HE and Scholl UI. An Update on Familial Hyperaldosteronism. Horm Metab Res 47:941-6 (2015) doi:10.1055/s-0035-1564166
- Scholl UI et al. Somatic and germline CACNA1D calcium channel mutations in aldosterone-producing adenomas and primary aldosteronism. Nat Genet 45:1050-4 (2013) doi:10.1038/ng.2695
- Fernandes-Rosa FL et al. Genetic spectrum and clinical correlates of somatic mutations in aldosterone-producing adenoma. Hypertension 64:354-61 (2014) doi:10.1161/HYPERTENSIONAHA.114.03419
- Mulatero P et al. Role of KCNJ5 in familial and sporadic primary aldosteronism. Nat Rev Endocrinol 9:104-12 (2013) doi:10.1038/nrendo.2012.230
- Piaditis G et al. Progress in aldosteronism: a review of the prevalence of primary aldosteronism in pre-hypertension and hypertension. Eur J Endocrinol 172:R191-203 (2015) PMID:25538205 [marker]
- Karagiannis A et al. Eplerenone relieves spironolactone-induced painful gynaecomastia in a patient with primary aldosteronism. Nephrol Dial Transplant 22:293 (2007) PMID:17018542 [drug]
- Scholl UI et al. Recurrent gain of function mutation in calcium channel CACNA1H causes early-onset hypertension with primary aldosteronism. Elife 4:e06315 (2015) doi:10.7554/eLife.06315
